GRB10 (growth factor receptor-bound protein 10)
Signalling relations curated in SPIKE. Organism: Homo sapiens.

Interacts with: MEGF10 (Y2H) [PMID 12421765, 17145710]; EGFR [PMID 9506989]; GRB2 [PMID 17474147]; MAP3K14 (IP) [PMID 12853971]; DISC1 (Y2H) [PMID 17043677]; PPP4C [PMID 14681455]; FYN (IP) [PMID 16713569]; GIGYF1 (IP) [PMID 16713569]; INSR (Y2H) [PMID 9506989]; IGF1R (Y2H) [PMID 9506989]; EPHB1 (Y2H) [PMID 8798570, 17145710]; KIT [PMID 11809791]